RHEA:22524: carotenoid phi-ring synthase

Enzyme classification: EC 1.3.99.39, carotenoid phi-ring synthase
Equation: a carotenoid beta-end derivative + 2 A = a carotenoid phi-end derivative + 2 AH2
Participants:
- a carotenoid beta-end derivative [carotenoid β-end derivative]: CHEBI:139120; formula C19H27R, charge 0; SMILES */C=C(C)/C=C/C=C(C)/C=C/C1=C(C)CCCC1(C)C
- 2 x A [hydrogen acceptor]: CHEBI:13193; formula R, charge 0; SMILES *
- a carotenoid phi-end derivative [carotenoid φ-end group]: CHEBI:139129; formula C19H23R, charge 0; SMILES */C=C(C)/C=C/C=C(C)/C=C/c1c(C)ccc(C)c1C
- 2 x AH2 [hydrogen donor]: CHEBI:17499; formula H2R, charge 0; SMILES [H]*[H]
Reaction SMILES (left to right): */C=C(C)/C=C/C=C(C)/C=C/C1=C(C)CCCC1(C)C.*.*>>*/C=C(C)/C=C/C=C(C)/C=C/C1=C(C)C(C)=CC=C1C.[H]*[H].[H]*[H]
Status: approved, chemically balanced.
Cross-references: MetaCyc RXN-19143

Enzymes curated in Swiss-Prot (2 proteins, 2 organisms):
- Streptomyces griseus: crtU, Carotenoid phi-ring synthase (P72449; experimental; PMID:10395965)
- Chlorobaculum tepidum (strain ATCC 49652 / DSM 12025 / NBRC 103806 / TLS) (Chlorobium tepidum): crtU, Carotenoid phi-ring synthase (Q8KFK3; curator inference; PMID:15292122)

Literature: PMID:10395965, PMID:18676669, PMID:15292122, PMID:4774401
